NrdR regulon
Variovorax paradoxus S110, RegPrecise 3

Biological process: Deoxyribonucleotide biosynthesis
Effector: Deoxyribonucleotides
Regulator family: NrdR
Regulator locus tag: Vapar_3101
Regulog: NrdR - Comamonadaceae
Regulator type: Transcription factor
Regulation mode: repressor
Size: 2 genes in 1 operons
Method: comparative genomics reconstruction; positions are relative to the first gene's start codon

Regulated operons:
Operon nrdA-nrdB
  Sites: ACGCTACATCTAGTGG at -130 (score 5.4); ACCCTAGATATAGTGT at -98 (score 5.7)
  nrdA (Vapar_0956): Ribonucleotide reductase of class Ia (aerobic), alpha subunit (EC 1.17.4.1)
  nrdB (Vapar_0955): Ribonucleotide reductase of class Ia (aerobic), beta subunit (EC 1.17.4.1)
